Type: protein
Organism: Homo sapiens

Curated causal relations that act on it:
- CDK1 (Cyclin-dependent kinase 1) up-regulates [this protein] by phosphorylation at Thr376 (QVAPRAGtPGFRAPE).
  Evidence (PMID 10846177; Homo sapiens): Hucdc7 and ask proteins can also be phosphorylated by cdks in vitro. Among four possible cdk phosphorylation sites of hucdc7, replacement of thr-376, corresponding to the activating threonine of cdk, with alanine (t376a mutant) dramatically reduces kinase activity, indicative of kinase activation by phosphorylation of this residue.
- CHEK1 (Serine/threonine-protein kinase Chk1) up-regulates [this protein] by phosphorylation.
  Evidence (PMID 20068082; Homo sapiens): Chk1 directly phosphorylates essential s-phase kinases [this protein].
- CyclinA2/CDK2 (complex: CCNA2, CDK2) up-regulates the activity of [this protein] by phosphorylation at Thr376 (QVAPRAGtPGFRAPE).
  Evidence (PMID 10846177): Among four possible Cdk phosphorylation sites of huCdc7, replacement of Thr-376, corresponding to the activating threonine of Cdk, with alanine (T376A mutant) dramatically reduces kinase activity, indicative of kinase activation by phosphorylation of this residue. In vitro, Cdk2-Cyclin E, Cdk2-Cyclin A, and Cdc2-Cyclin B, but not Cdk4-Cyclin D1, phosphorylates the Thr-376 residue of huCdc7, suggesting possible regulation of huCdc7 by Cdks.
- CyclinB/CDK1 (complex: CDK1, CCNB1) up-regulates the activity of [this protein] by phosphorylation at Thr376 (QVAPRAGtPGFRAPE).
  Evidence (PMID 10846177; in vitro): Among four possible Cdk phosphorylation sites of huCdc7, replacement of Thr-376, corresponding to the activating threonine of Cdk, with alanine (T376A mutant) dramatically reduces kinase activity, indicative of kinase activation by phosphorylation of this residue. In vitro, Cdk2-Cyclin E, Cdk2-Cyclin A, and Cdc2-Cyclin B, but not Cdk4-Cyclin D1, phosphorylates the Thr-376 residue of huCdc7, suggesting possible regulation of huCdc7 by Cdks.
- CyclinE/CDK2 (complex: CCNE2, CDK2) up-regulates the activity of [this protein] by phosphorylation at Thr376 (QVAPRAGtPGFRAPE).
  Evidence (PMID 10846177): Among four possible Cdk phosphorylation sites of huCdc7, replacement of Thr-376, corresponding to the activating threonine of Cdk, with alanine (T376A mutant) dramatically reduces kinase activity, indicative of kinase activation by phosphorylation of this residue. In vitro, Cdk2-Cyclin E, Cdk2-Cyclin A, and Cdc2-Cyclin B, but not Cdk4-Cyclin D1, phosphorylates the Thr-376 residue of huCdc7, suggesting possible regulation of huCdc7 by Cdks.
- Benzofuro(3,2-d)pyrimidin-4(3H)-one, 8-chloro-2-((2S)-2-pyrrolidinyl)- (chemical) down-regulates the activity of [this protein] by chemical inhibition.
  Evidence (PMID 22560567; Homo sapiens, Colo-205 cell): In this paper, we disclose the discovery of a potent and selective [this protein] inhibitor, XL413.

Regulated entity: CDC7
Identifier: O00311
Protein name: Cell division cycle 7-related protein kinase